# Aldh1a1 (Aldehyde dehydrogenase 1A1, P51647), Rattus norvegicus

Lipid metabolism enzyme curated in SwissLipids (SLP:000000800). Curated reactions: 3.

- NAD+ + H2O + all-trans-retinal => NADH + 2 H+ + all-trans-retinoate [RHEA:42081]
- H2O + NAD+ + 9-cis-retinal => NADH + 2 H+ + 9-cis-retinoate [RHEA:42085]
- NAD+ + H2O + 11-cis-retinal => 2 H+ + 11-cis-retinoate + NADH [RHEA:47133]